# NPY2R
Organism: Homo sapiens
Identifier: P49146
Protein name: Neuropeptide Y receptor type 2

Regulation collected from pathway and interaction resources:
NPY (Pro-neuropeptide Y) activates NPY2R [CellChatDB, CellPhoneDB, CellTalkDB, EMBRACE, Fantom5, Guide2Pharma, HINT, HPMR, HPRD, Ramilowski2015, SIGNOR, STRING, Wang, connectomeDB2020, iTALK, scConnect; PMID 12007534, 7559383, 7592910, 8632753, 9001438, 9549761, 35507650, 36525977]
PYY (Peptide YY) activates NPY2R [CellChatDB, CellPhoneDB, CellTalkDB, Fantom5, Guide2Pharma, HINT, HPRD, Ramilowski2015, STRING, connectomeDB2020, iTALK, scConnect; PMID 8632753, 11408607, 7592910, 23597562, 36525977]
PPY (Pancreatic polypeptide prohormone) acts on NPY2R [CellChatDB, CellPhoneDB, CellTalkDB, EMBRACE, Fantom5, STRING, iTALK; PMID 15966750]

Intercellular roles and location: cell surface, extracellular, intracellular, plasma membrane, plasma membrane transmembrane, receptor, transmembrane